EC 1.1.1.319: isoeugenol synthase (BRENDA)
Synonyms: AIS1, CbIGS1, DcE(I)GS1, DcIGS1, eugenol/isoeugenol synthase, IGS, IGS1, isoeugenol synthase 1, More, PaAIS1, PhIGS1, t-anol/isoeugenol synthase 1
BRENDA pathways: phenylpropanoid biosynthesis
MetaCyc pathways: epoxypseudoisoeugenol-2-methylbutanoate biosynthesis; eugenol and isoeugenol biosynthesis; t-anethole biosynthesis

Koeduka, T.; Baiga, T.J.; Noel, J.P.; Pichersky, E. Biosynthesis of t-anethole in anise: characterization of t-anol/isoeugenol synthase and an O-methyltransferase specific for a C7-C8 propenyl side chain (2009), Plant Physiol., 149, 384-394.
Organisms: Pimpinella anisum
Protein: AIS1 (B8RCD2)
Natural substrates and products: 4-coumaryl acetate + NADPH + H+ -> t-anol + acetate + NADP+; coniferyl acetate + NADPH + H+ -> isoeugenol + acetate + NADP+
Cofactors: NADPH (dependent on)
Inhibitors (-): Ca2+ (weak inhibition at 2.5 mM); Cu2+ (strong inhibition at 2.5 mM); Fe2+ (strong inhibition at 2.5 mM); K+ (weak inhibition at 2.5 mM); Mn2+ (weak inhibition at 2.5 mM); no inhibitory effect on the activity with 2.5 mM Na+ or Mg2+; Zn2+ (strong inhibition at 2.5 mM)
KM: 0.134 mM for 4-coumaryl acetate (pH 7.5, 25°C); 0.23 mM for coniferyl acetate (pH 7.5, 25°C)
kcat: 0.07 s-1 for 4-coumaryl acetate (pH 7.5, 25°C); 1.02 s-1 for coniferyl acetate (pH 7.5, 25°C)
kcat/KM: 0.52 mM-1 s-1 for 4-coumaryl acetate (pH 7.5, 25°C); 4.44 mM-1 s-1 for coniferyl acetate (pH 7.5, 25°C)
Function: physiological function (t-anol/isoeugenol synthase is an NADPH-dependent enzyme that can biosynthesize t-anol and isoeugenol from coumaryl acetate and coniferyl acetate, respectively)
Source tissue: fruit (developing); the gene encoding AIS1 is expressed throughout the plant, its transcript level is highest in developing fruits
pH optimum: 7.5 (assay at)
Temperature optimum: 25 °C (assay at)
Thermal stability: 20 °C (purified recombinant enzyme, 30 min, stable); 37 °C (purified recombinant enzyme, 30 min, 85% activity remaining); 50 °C (purified recombinant enzyme, 30 min, nelow 45 activity remaining)
Cloning: DNA and amino acid sequence determination and analysis, phylogenetic analysis and tree, expression in Escherichia coli
Names used: AIS1; IGS1; PaAIS1; t-anol/isoeugenol synthase 1

Vassao, D.; Kim, S.; Milhollan, J.; Eichinger, D.; Davin, L.; Lewis, N. A pinoresinol-lariciresinol reductase homologue from the creosote bush (Larrea tridentata) catalyzes the efficient in vitro conversion of p-coumaryl/coniferyl alcohol esters into the allylphenols chavicol/eugenol, but not the propenylphenols p-anol/isoeug (2007), Arch. Biochem. Biophys., 465, 209-218.
Organisms: Larrea tridentata
Organism: no activity in

Hoffmann, T.; Kurtzer, R.; Skowranek, K.; Kiessling, P.; Fridman, E.; Pichersky, E.; Schwab, W. Metabolic engineering in strawberry fruit uncovers a dormant biosynthetic pathway (2011), Metab. Eng., 13, 527-531.
Organisms: Petunia x hybrida
Protein: IGS1 (Q15GI3)
Natural substrates and products: 4-coumaryl acetate + NADPH + H+ -> t-anol + acetate + NADP+; coniferyl acetate + NADPH + H+ -> isoeugenol + acetate + NADP+
Cofactors: NADPH
Variants: recombinant Petunia hybrida IGS expression alone does not increase the concentration of anol or isoeugenol in agroinfiltrated strawberry fruits, concurrent silencing of CHS substantially enhances the yield of the two metabolites
Cloning: IGS1 expression in Fragaria x ananassa cv. Elsanta via transfection with Agrobacterium tumefaciens strain AGL0, downregulation of chalcone synthase via antisense construct in parallel
Names used: IGS

Koeduka, T.; Louie, G.V.; Orlova, I.; Kish, C.M.; Ibdah, M.; Wilkerson, C.G.; Bowman, M.E.; Baiga, T.J.; Noel, J.P.; Dudareva, N.; Pichersky, E. The multiple phenylpropene synthases in both Clarkia breweri and Petunia hybrida represent two distinct protein lineages (2008), Plant J., 54, 362-374.
Organisms: Clarkia breweri, Petunia x hybrida
Protein: cv. Mitchell [Petunia x hybrida]
Natural substrates and products: coniferyl acetate + NADPH + H+ -> isoeugenol + acetate + NADP+ [Petunia x hybrida, Clarkia breweri]
Substrates and products: coniferyl acetate + NADPH + H+ -> isoeugenol + acetate + NADP+ (CbIGS1 is specific for isoeugenol production) [Clarkia breweri]; coniferyl acetate + NADPH + H+ -> isoeugenol + acetate + NADP+ (PhIGS1 uses a quinone methide intermediate-based mechanism to generate an intermediate to which the reductive transfer of the reducing hydride can then be easily accomplished) [Petunia x hybrida]; the position of the substrate in the active site of PhIGS1 is such that the hydride is transferred to C9 instead of C7, as occurs in Ocimum basilicum eugenol synthase, EC 1.1.1.318 [Petunia x hybrida]
Cofactors: NADPH [Petunia x hybrida, Clarkia breweri]
KM: 0.2115 mM for coniferyl acetate (CbIGS1, pH 6.5, 28°C) [Clarkia breweri]; 0.2261 mM for coniferyl acetate (PhIGS1, pH 6.5, 28°C) [Petunia x hybrida]
kcat: 0.99 s-1 for coniferyl acetate (CbIGS1, pH 6.5, 28°C) [Clarkia breweri]; 1.3 s-1 for coniferyl acetate (PhIGS1, pH 6.5, 28°C) [Petunia x hybrida]
kcat/KM: 4.7 mM-1 s-1 for coniferyl acetate (CbIGS1, pH 6.5, 28°C) [Clarkia breweri]; 5.7 mM-1 s-1 for coniferyl acetate (PhIGS1, pH 6.5, 28°C) [Petunia x hybrida]
Specific activity: 0.65 µmol/min/mg (purified native, wild-type CbIGS1, pH 6.5, 28°C) [Clarkia breweri]
Function: physiological function (plants synthesize the volatile phenylpropene compounds eugenol and isoeugenol to serve in defense against herbivores and pathogens and to attract pollinators. Clarkia breweri flowers emit a mixture of eugenol and isoeugenol. Eugenol and isoeugenol differ in the position of the double bond in the propene side chain) [Clarkia breweri]; physiological function (plants synthesize the volatile phenylpropene compounds eugenol and isoeugenol to serve in defense against herbivores and pathogens and to attract pollinators. Petunia hybrida flowers emit mostly isoeugenol with small amounts of eugenol. Eugenol and isoeugenol differ in the position of the double bond in the propene side chain) [Petunia x hybrida]
Source tissue: flower [Petunia x hybrida]; flower (the highest specific activity levels of eugenol synthase are found in the stamens, followed closely by the pistil and petals) [Clarkia breweri]; petal [Clarkia breweri]; pistil [Clarkia breweri]; stamen [Clarkia breweri]
Variants: L91I/L92H/D95N (site-directed mutagenesis, the mutant plants show increased eugenol production and an altered eugenol/isoeugenol ratio compared to the wild-type enzyme) [Clarkia breweri]; R73K/V77I/S83P/V84F (site-directed mutagenesis, the mutant plants show increased eugenol production and an altered eugenol/isoeugenol ratio compared to the wild-type enzyme) [Clarkia breweri]; R73K/V77I/S83P/V84F/Y87I/P88S/L91I/L92H/D95N (site-directed mutagenesis, the mutant plants show increased eugenol production and an altered eugenol/isoeugenol ratio compared to the wild-type enzyme) [Clarkia breweri]; S83P/V84F (site-directed mutagenesis, the mutant plants show increased eugenol production and an altered eugenol/isoeugenol ratio compared to the wild-type enzyme) [Clarkia breweri]; S83P/V84F/Y87I/P88S (site-directed mutagenesis, the mutant plants show increased eugenol production and an altered eugenol/isoeugenol ratio compared to the wild-type enzyme) [Clarkia breweri]; V84F (site-directed mutagenesis, the mutant plants show increased eugenol production and an altered eugenol/isoeugenol ratio compared to the wild-type enzyme) [Clarkia breweri]; V84F/Y87I (site-directed mutagenesis, the mutant plants show increased eugenol production and an altered eugenol/isoeugenol ratio compared to the wild-type enzyme) [Clarkia breweri]; V88F/Y91I (site-directed mutagenesis, the mutant plants show increased eugenol production and an altered eugenol/isoeugenol ratio compared to the wild-type enzyme) [Petunia x hybrida]; Y87I (site-directed mutagenesis, the mutant plants show increased eugenol production and an altered eugenol/isoeugenol ratio compared to the wild-type enzyme) [Clarkia breweri]; Y87I/P88S (site-directed mutagenesis, the mutant plants show increased eugenol production and an altered eugenol/isoeugenol ratio compared to the wild-type enzyme) [Clarkia breweri]
pH optimum: 6.5 (assay at) [Petunia x hybrida, Clarkia breweri]
Temperature optimum: 28 °C (assay at) [Petunia x hybrida, Clarkia breweri]
Cloning: DNA and amino acid sequence determination and analysis, sequence comparisons and phylogenetic analysis [Petunia x hybrida]; DNA and amino acid sequence determination and analysis, sequence comparisons and phylogenetic analysis, expression in Escherichia coli [Clarkia breweri]
Purification: native enzyme 9.2fold from petals by alternating steps of anion exchange and hydrophobic interaction chromatography, co-purification with eugenol synthase, EC 1.1.1.318. Recombinant His-tagged CbIGS from Escherichia coli by nickel affinity chromatography [Clarkia breweri]
Names used: CbIGS1 [Clarkia breweri]; PhIGS1 [Petunia x hybrida]

Koeduka, T.; Orlova, I.; Baiga, T.J.; Noel, J.P.; Dudareva, N.; Pichersky, E. The lack of floral synthesis and emission of isoeugenol in Petunia axillaris subsp. parodii is due to a mutation in the isoeugenol synthase gene (2009), Plant J., 58, 961-969.
Organisms: Petunia axillaris subsp. parodii, Petunia x hybrida
Natural substrates and products: coniferyl acetate + NADPH + H+ -> isoeugenol + acetate + NADP+ [Petunia x hybrida]
Substrates and products: coniferyl acetate + NADPH + H+ -> isoeugenol + acetate + NADP+ (reaction via a quinone methide-like intermediate) [Petunia x hybrida]
Cofactors: NADPH [Petunia x hybrida]
Function: malfunction (the IGS gene of Petunia axillaris subsp. parodii contains a frame-shift mutation that renders it inactive. In the absence of IGS activity the coniferyl acetate substrate is converted to dihydroconiferyl acetate, instead that eugenol synthesis is increased, overview) [Petunia axillaris subsp. parodii]
Source tissue: flower [Petunia x hybrida, Petunia axillaris subsp. parodii]
Cloning: DNA and amino acid sequence determination and analysis, sequence comparison, quantitative expression analysis [Petunia x hybrida]; DNA and amino acid sequence determination and analysis, sequence comparison, quantitative expression analysis, levels of PapIGS transcripts are extremely low [Petunia axillaris subsp. parodii]
Names used: IGS [Petunia x hybrida, Petunia axillaris subsp. parodii]

Koeduka, T.; Fridman, E.; Gang, D.; Vassao, D.; Jackson, B.; Kish, C.; Orlova, I.; Spassova, S.; Lewis, N.; Noel, J.; Baiga, T.; Dudareva, N.; Pichersky, E. Eugenol and isoeugenol, characteristic aromatic constituents of spices, are biosynthesized via reduction of a coniferyl alcohol ester (2006), Proc. Natl. Acad. Sci. USA, 103, 10128-10133.
Organisms: Petunia x hybrida
Protein: IGS1 (Q15GI3) (cv. Mitchell)
Reaction and mechanism: isoeugenol + acetate + NADP+ = coniferyl acetate + NADPH + H+ (reaction mechanism, overview)
Natural substrates and products: coniferyl acetate + NADPH + H+ -> isoeugenol + acetate + NADP+
Substrates and products: coniferyl acetate + NADPH + H+ -> isoeugenol + acetate + NADP+ (product: GC-MS analysis product analysis)
Cofactors: NADPH
Function: evolution (the phenylpropene-forming isoeugenol, IGS, synthase belongs to a structural family of NADPH-dependent reductases that also includes eugenol synthase, EGS, pinoresinollariciresinol reductase, isoflavone reductase, and phenylcoumaran benzylic ether reductase, evolution and function of EGS1 and IGS1, overview)
Source tissue: flower
pH optimum: 6.5 (assay at)
Temperature optimum: 28 °C (assay at)
Cloning: DNA and amino acid sequence determination and analysis, sequence comparisons and phylogenetic analysis, quantitative expression analysis
Names used: IGS; IGS1; isoeugenol synthase 1

Yahyaa, M.; Berim, A.; Nawade, B.; Ibdah, M.; Dudareva, N.; Ibdah, M. Biosynthesis of methyleugenol and methylisoeugenol in Daucus carota leaves characterization of eugenol/isoeugenol synthase and O-methyltransferase (2019), Phytochemistry, 159, 179-189 .
Organisms: Daucus carota subsp. sativus
Protein: A0A166G7A0 (orange genotype)
Natural substrates and products: coniferyl acetate + NADPH + H+ <=> isoeugenol + acetate + NADP+
Substrates and products: purified recombinant DcE(I)GS1 catalyzes the formation of eugenol (70% of total products, EC 1.1.1.318), as well as isoeugenol (30% of total products,, EC 1.1.1.319) from coniferyl acetate
Cofactors: NADP+; NADPH
KM: 0.121 mM for NADPH (recombinant enzyme, pH 7.0, 30°C); 0.248 mM for coniferyl acetate (recombinant enzyme, pH 7.0, 30°C)
kcat: 0.46 s-1 for coniferyl acetate (recombinant enzyme, pH 7.0, 30°C); 0.68 s-1 for NADPH (recombinant enzyme, pH 7.0, 30°C)
kcat/KM: 1.855 mM-1 s-1 for coniferyl acetate (recombinant enzyme, pH 7.0, 30°C); 5.62 mM-1 s-1 for NADPH (recombinant enzyme, pH 7.0, 30°C)
Function: distribution of aromatic volatiles in different parts of the carrot plants, overview; physiological function (eugenol/isoeugenol synthase (DcE(I)GS1) is an NADPH-dependent enzyme that converts coniferyl acetate to eugenol. This enzyme exhibits dual product specificity and yields propenylphenol isoeugenol alongside allylphenol eugenol)
Source tissue: leaf (young and mature leaves); quantitative RT-PCR enzyme expression analysis in different tissues. Distribution of aromatic volatiles in different parts of the carrot plants, overview; root; seed
pH optimum: 7 (recombinant His-tagged enzyme)
pH range: 4-8 (activity range)
Temperature optimum: 30 °C (recombinant His-tagged enzyme)
Cloning: gene DcEIGS1, DNA and amino acid sequence determination and analysis, phylogenetic analysis, quantitative RT-PCR enzyme expression analysis, recombinant expression of C-terminally His-tagged enzyme in Escherichia coli
Purification: recombinant His-tagged enzyme from Escherichia coli by nickel affinity chromatography
Names used: DcE(I)GS1; DcIGS1; eugenol/isoeugenol synthase; see also EC 1.1.1.318